Drug: Nifuratrone (USAN/INN)
KEGG drug D05160

Properties:
- Formula: C7H8N2O5
- Exact mass: 200.0433
- Mol weight: 200.15

Efficacy:
- Antibacterial

Class:
- Antibacterial
- DG01553  5-Nitrofuran antibacterial

Classification:
- Drug groups > Antibacterial > DG01553  5-Nitrofuran antibacterial
- Antimicrobials > Antibacterials > Bactericidal action > 5-Nitrofurans

Comment:
- 5-Nitrofuran derivative

Cross-references:
- CAS: 19561-70-7
- PubChem: 47206884
- LigandBox: D05160
- NIKKAJI: J3.784B
